Caloric restriction and aging
Organism: Homo sapiens. WikiPathways WP4191.
Classified as: oxidative stress response pathway; aging pathway; autophagy pathway

Caloric restriction leads to a decrease in the ATP/AMP ratio, thereby activating the key nutrient sensor of the body: AMPK. 
AMPK then blocks mTOR function, as mTOR has an important role in regulating the balance between cell growth and autophagy, nutrient decrease leads to the induction of autophagy. 
AMPK stimulates NAMPT function and PGC-1a release. NAMPT converts nicotinamide to nicotinamide mononucleotide for NAD+ synthesis. PGC-1a is the regulator of mitochondrial biosynthesis (increasing mitochondrial cell mass to produce more ATP) which thus will increase if more PGC-1a is released.
Levels of NAD rise during caloric restriction leading to increased SIRT1 activity. SIRT1 blocks the Insulin/IGF-1 pathway. This is a very complex and paradoxal tissue, which need further investigation/research.
Increased SIRT1 activity leads to activation of FOXO/p53 genes. FOXOs become phosphorylated by AKT and this may attenuate apoptotic stimuli and reduce antioxidative stress expression.
In the end these effects result in increased stress resistance and improved lifespan and health span.

Proteins on this pathway have targeted assays available via the CPTAC Assay Portal

How the pathway is wired (the order is not curated; it follows the arrows of the diagram):
1. Caloric restriction + ATP stimulates AMPK (PRKAB2) + AMP
2. Caloric restriction stimulates SIRT1 + NAD
3. AMPK (PRKAB2) inhibits mTOR
4. AMPK (PRKAB2) stimulates NAMPT
5. AMPK (PRKAB2) stimulates PGC-1a (PPARGC1A)
6. mTOR stimulates Autophagy
7. PGC-1a (PPARGC1A) stimulates Mitochondrial biogenisis
8. SIRT1 inhibits insulin/IGF1
9. SIRT1 stimulates (FOXO (FOXO1B), p53 (TP53))
10. SIRT1 stimulates PGC-1a (PPARGC1A)
11. insulin/IGF1 stimulates AKT (AKT1)
12. AKT (AKT1) inhibits mTOR
13. AKT (AKT1) inhibits (FOXO (FOXO1B), p53 (TP53))
14. (FOXO (FOXO1B), p53 (TP53)) stimulates Oxidative stress

Members (9): MTOR, NAMPT, PRKAB2, SIRT1, IGF1, PPARGC1A, FOXO1B, AKT1, TP53

Compounds: ATP (CHEBI:15422), AMP (CHEBI:16027), NAD (CHEBI:13389)

References:
- López-Otín C et al. (2013) The hallmarks of aging. Cell. PMID 23746838